MNXR111634: isopentenyladenosine-5'-triphosphate,NADPH---hemoprotein reductase:oxygen oxidoreductase (trans-zeatin-riboside-triphosphate-forming)

Reaction: N(6)-(dimethylallyl)adenosine 5'-triphosphate (MNXM3671) + [Reduced NADPH---hemoprotein reductase] (MNXM728239) + O2 (MNXM735438) = 9-ribosyl-trans-zeatin 5'-triphosphate (MNXM5963) + [Oxidized NADPH---hemoprotein reductase] (MNXM729103) + H2O (WATER)
Not balanced or not checked.

The same reaction in each source database:
- KEGG R08053 (isopentenyladenosine-5'-triphosphate,NADPH---hemoprotein reductase:oxygen oxidoreductase (trans-zeatin-riboside-triphosphate-forming)): Isopentenyladenosine-5'-triphosphate + [Reduced NADPH---hemoprotein reductase] + Oxygen <=> trans-Zeatin riboside triphosphate + [Oxidized NADPH---hemoprotein reductase] + H2O
